dimeric naphthopyrones biosynthetic gene cluster (FunBGCs FBGC00145)

Organism: Thermothelomyces thermophilus ATCC 42464
Core enzymes: NR-PKS

Genes, in cluster order
- mytM (MYCTH_61442; XP_003666429.1; 472 aa, -): trans-acting methyltransferase MytM
- mytL (MYCTH_75296; XP_003666430.1; 639 aa, +): laccase MytL
- mytE (MYCTH_113600; XP_003666431.1; 281 aa, -): methyltransferase MytE
- mytT (MYCTH_2311112; XP_003666432.1; 583 aa, +): major facilitator superfamily transporter MytT
- mytZ (MYCTH_2069815; XP_003666433.1; 135 aa, -): dehydratase MytZ
- mytP (MYCTH_105482; XP_003666434.1; 2356 aa, +): polyketide synthase MytP

References: PMID 31050129, doi:10.1002/anie.201903759